SynGO synapse annotation of Erc2
Organism: Mus musculus
Type: Gene Ontology causal activity model
Rationale: Using an ELKS1/2 double knockout, this publication provides multiple lines of evidence that ELKS1 controls synaptic vesicle priming at excitatory synapses. -ELKS DKO leads to a reduction in spontaneous and action potential-evoked release at excitatory synapses (Figure 2). -ELKS DKO displays a reduction of sucrose-induced vesicle fusion, an established method for measuring vesicle priming. This effect can be rescued by reintroduction of ELKS1 (figure 7). In addition, there is a significant reduction in vesicle fusion during short action potential trains, which is in line with a defect in priming (figure 4). 13/4/2017 Pim - Effect on priming may be synapse type related. In inhibitory synapses this effect seems absent although ELKS influences SV release via an indirect mechanism. (see ticket #333).. Experimental description: All experiments using mice were performed according to institutional guidelines at Harvard University. Conditional double knockout (cDKO) mice that remove the ELKS1α/2α proteins were generated by crossing conditional knockout mice for the Erc1 ([Liu et al., 2014] RRID:IMSR_JAX:015830) and Erc2 ([Kaeser et al., 2009] RRID:IMSR_JAX:015831) genes. ELKS1α/2α cDKO mice were maintained as double homozygote line.

Annotated activities:
1. activity of Erc2 [cell-based assay, knockout, patch-clamp recording: PMID 27253063]
   part of: synaptic vesicle priming (occurs in glutamatergic synapse (part of hippocampal formation)) [PMID 27253063]

Gene products: Erc2